Pathway figure: Scheme of the BK-mediated signals linked to MMP-9 expression and brain astrocytic migration
Paper: NADPH oxidase 2-derived reactive oxygen species signal contributes to bradykinin-induced matrix metalloproteinase-9 expression and cell migration in brain astrocytes. Chih-Chung Lin, et al. Cell Commun Signal. 2012;10:35-35. PMC3518199, F8
Automatic matches of the figure's words to Homo sapiens gene names (unchecked): FOS, PRKCA, JUNB, CYBB, MMP9, FOSB, NCF1, FOSL2, JUN, JUND, FOSL1

Caption: Scheme of the BK-mediated signals linked to MMP-9 expression and brain astrocytic migration. Binding of BK to its specific receptors (B2R) stimulates activation of Ca2+/PKC-α/Nox2/ROS cascade. MMP-9 transcription is AP-1-dependently regulated by an ROS-dependent pathway. This signaling pathway may contribute to sustained expression of MMP-9 which is required for cell migration in brain astrocytes (RBA-1 cells).
